Target: H1-4
Organism: Homo sapiens
Identifier: P10412
Protein name: Histone H1.4

Regulation collected from pathway and interaction resources:
- CDK2 (Cyclin-dependent kinase 2) acts on H1-4 [HPRD, PhosphoSite, iPTMnet, phosphoELM; PMID 16377619, 21852232, 24358021, 24601643, 24873882]
- CDK1 (Cyclin-dependent kinase 1) acts on H1-4 [HPRD, PhosphoSite, iPTMnet, phosphoELM; PMID 18847512, 26209608, 34237461]
- CDK9 (Cyclin-dependent kinase 9) inhibits H1-4 [PhosphoSite, SIGNOR, Sparser; PMID 33238524, 28539972]
- KDM4A (Lysine-specific demethylase 4A) activates H1-4 [HINT, SPIKE; PMID 30156264, 19144645]
- MAP3K14 (Mitogen-activated protein kinase kinase kinase 14) acts on H1-4 [PhosphoPoint, SPIKE; PMID 14743216, 17145710]
- AURKB (Aurora kinase B) activates H1-4 [RLIMS-P, SIGNOR, iPTMnet; PMID 21511733]
- Signalling regulators without a cited paper, each activates H1-4: CREBBP, EP300 [Wang]
- Signalling regulators without a cited paper, each acts on H1-4: PRKACA [HPRD, PhosphoSite, iPTMnet, phosphoELM]
- ESR1 (Estrogen receptor) regulates transcription of H1-4 [HTRIdb; PMID 18414489]
- FOXP3 (Forkhead box protein P3) regulates transcription of H1-4 [HTRIdb; PMID 20554955]
- Phosphorylation at Thr18 by CDK1 [HPRD, PhosphoSite, phosphoELM]; CDK2 [HPRD, PhosphoSite, phosphoELM]
- Phosphorylation at Ser27 by AURKB [RLIMS-P, SIGNOR; PMID 21511733]
- Phosphorylation at Ser36 by PRKACA [HPRD, PhosphoSite, phosphoELM]
- Phosphorylation at Thr146 by CDK2 [PhosphoSite]
- Phosphorylation at Ser187 by CDK9 [PhosphoSite, SIGNOR, Sparser; PMID 28539972]
- Binding partners, no direction known: CBX3 [HINT, HPRD, Lit-BM-17; PMID 16127177, 22514736, 19144645]; NCK1 [DOMINO, SPIKE; PMID 17474147]

Intercellular roles and location: intracellular